TORC1
Saccharomyces cerevisiae, iPTMnet

Note: the organism is that of the substrates

Substrates (phosphorylation sites) (2):
- SCH9 (serine/threonine protein kinase SCH9): S711 (UniProt); S726 (UniProt); S758 (UniProt); S765 (UniProt); T723 (UniProt); T737 (UniProt); PMID 17560372, 17330950
- ATG13 (serine/threonine protein kinase regulatory subunit ATG13): S348 (UniProt); S437 (UniProt); S438 (UniProt); S496 (UniProt); S535 (UniProt); S541 (UniProt); S646 (UniProt); S649 (UniProt); PMID 19995911, 19805182, 15665377
